MNXR172970: reaction in the MetaNetX namespace

Reaction: Toxin B (MNXM1100241) + Cqm1 (MNXM1100242) = Enzyme-ligand complex (MNXM162296)
Not balanced or not checked.
Compounds:
- Toxin B (MNXM1100241; sabiorkM:31302)
- Cqm1 (MNXM1100242; sabiorkM:31303)
- Enzyme-ligand complex (MNXM162296; sabiorkM:29030)

The same reaction in each source database:
- SABIO-RK 15203: Toxin B + Cqm1 = Enzyme-ligand complex
